robinetin
Homo sapiens, Comparative Toxicogenomics Database, MeSH C040014

Robinetin results in decreased activity of protein:
- ABCC1, ABCC2 (PMID 15670588)

Robinetin results in increased expression of mRNA:
- CYP1A1, UGT1A1 (PMID 29584932)

Robinetin results in increased expression of protein:
- CYP1A1 (PMID 29584932)

Interactions in context:
- robinetin inhibits the reaction [ABCC1 protein affects the export of fluorexon] (PMID 15670588)
- robinetin inhibits the reaction [ABCC2 protein affects the export of fluorexon] (PMID 15670588)
- AHR gene mutant form inhibits the reaction [robinetin results in increased expression of CYP1A1 mRNA] (PMID 29584932)
- AHR gene mutant form inhibits the reaction [robinetin results in increased expression of UGT1A1 mRNA] (PMID 29584932)
